# 2,5-Dichloro-p-benzoquinone
KEGG compound C21104
Also called: 2,5-Dichloro-1,4-benzoquinone

Properties
  Formula: C6H2Cl2O2
  Exact mass: 175.9432
  Mol weight: 176.98

Reactions
  2,4,5-Trichlorophenol + FADH2 + Oxygen <=> 2,5-Dichloro-p-benzoquinone + FAD + H2O + Cl- (R05447, EC 1.14.14.-)
  2,5-Dichloro-p-benzoquinone + NADH + H+ <=> 2,5-Dichlorohydroquinone + NAD+ (R11092)

Pathways
  Chlorocyclohexane and chlorobenzene degradation (map00361)
  Metabolic pathways (map01100)
  Microbial metabolism in diverse environments (map01120)

Cross-references
  CAS: 615-93-0
  PubChem: 312642073
